Reaction: Unknown (MNXM1104963) + NADP(+) (MNXM5) = benzil (MNXM2349) + NADPH (MNXM738702)
Not balanced or not checked.
Compounds:
- Unknown (MNXM1104963; sabiorkM:7)
- NADP(+) (MNXM5; chebi:58349), C21H25N7O17P3, charge -3, SMILES NC(=O)C1=CC=C[N+]([C@@H]2O[C@H](COP(=O)([O-])OP(=O)([O-])OC[C@H]3O[C@@H](N4C=NC5=C4N=CN=C5N)[C@H](OP(=O)([O-])[O-])[C@@H]3O)[C@@H](O)[C@H]2O)=C1
- benzil (MNXM2349; chebi:51507), C14H10O2, charge 0, SMILES O=C(C(=O)C1=CC=CC=C1)C1=CC=CC=C1
- NADPH (MNXM738702; chebi:57783), C21H26N7O17P3, charge -4, SMILES NC(=O)C1=CN([C@@H]2O[C@H](COP(=O)([O-])OP(=O)([O-])OC[C@H]3O[C@@H](N4C=NC5=C4N=CN=C5N)[C@H](OP(=O)([O-])[O-])[C@@H]3O)[C@@H](O)[C@H]2O)C=CC1

The same reaction in each source database:
- SABIO-RK: H+ + NADPH + Benzil = Unknown + NADP+

Names: sepiapterin reductase (L-erythro-7,8-dihydrobiopterin forming)
EC numbers: 1.1.1.153 (sepiapterin reductase (L-erythro-7,8-dihydrobiopterin forming))
Source identifiers: SABIO-RK 9602
MetaNetX MNXR133835
